L-tryptophan biosynthesis in Pseudomonas paraeruginosa (strain DSM 24068 / PA7) (Pseudomonas aeruginosa (strain PA7))

Class: Amino-acid biosynthesis

Sub-pathway: L-tryptophan from chorismate
Step 2 of 5: Anthranilate phosphoribosyltransferase, gene trpD (PSPA7_0791), UniProt A6UZF1, EC 2.4.2.18
  N-(5-phospho-beta-D-ribosyl)anthranilate + diphosphate = 5-phospho-alpha-D-ribose 1-diphosphate + anthranilate [RHEA:11768]
  Cofactors: Mg(2+)
  Function: Catalyzes the transfer of the phosphoribosyl group of 5-phosphorylribose-1-pyrophosphate (PRPP) to anthranilate to yield N-(5'-phosphoribosyl)-anthranilate (PRA).
  Evidence for the pathway: by sequence model
Step 3 of 5: N-(5'-phosphoribosyl)anthranilate isomerase, gene trpF (PSPA7_2020), UniProt A6V2W1, EC 5.3.1.24
  N-(5-phospho-beta-D-ribosyl)anthranilate = 1-(2-carboxyphenylamino)-1-deoxy-D-ribulose 5-phosphate [RHEA:21540]
  Evidence for the pathway: by sequence model
Step 4 of 5: Indole-3-glycerol phosphate synthase, gene trpC (PSPA7_0792), UniProt A6UZF2, EC 4.1.1.48
  1-(2-carboxyphenylamino)-1-deoxy-D-ribulose 5-phosphate + H(+) = (1S,2R)-1-C-(indol-3-yl)glycerol 3-phosphate + CO2 + H2O [RHEA:23476]
  Evidence for the pathway: by sequence model
Step 5 of 5: Tryptophan synthase alpha chain, gene trpA (PSPA7_0037), UniProt A6UX98, EC 4.2.1.20
  (1S,2R)-1-C-(indol-3-yl)glycerol 3-phosphate + L-serine = D-glyceraldehyde 3-phosphate + L-tryptophan + H2O [RHEA:10532]
  Function: The alpha subunit is responsible for the aldol cleavage of indoleglycerol phosphate to indole and glyceraldehyde 3-phosphate.
  Evidence for the pathway: by sequence model
